# Fatty acid synthase (gene FASN, UniProt Q71SP7, BMDBP00368)

Organism: Bos taurus
Type: enzyme
EC: 2.3.1.85, 2.3.1.38, 2.3.1.39, 2.3.1.41, 1.1.1.100, 4.2.1.59, 1.3.1.39, 3.1.2.14
General function: Secondary metabolites biosynthesis, transport and catabolism
Specific function: Fatty acid synthetase catalyzes the formation of long-chain fatty acids from acetyl-CoA, malonyl-CoA and NADPH. This multifunctional protein has 7 catalytic activities as an acyl carrier protein.

## Reactions
Malonic acid + Acetic acid => Acetoacetic acid
Acetyl-CoA => Acetic acid + Coenzyme A
Malonyl-CoA => Malonic acid + Coenzyme A
Acetoacetic acid => 3-Hydroxybutyric acid
3-Hydroxybutyric acid => But-2-enoic acid
But-2-enoic acid => Butyric acid
Butyric acid + Malonic acid => 3-Oxohexanoic acid
3-Oxohexanoic acid => (R)-3-Hydroxyhexanoic acid
(R)-3-Hydroxyhexanoic acid => trans-Hex-2-enoic acid
trans-Hex-2-enoic acid => Caproic acid
Caproic acid + Malonic acid => 3-Oxooctanoic acid
3-Oxooctanoic acid => (R)-3-Hydroxyoctanoic acid
(R)-3-Hydroxyoctanoic acid => trans-2-Octenoic acid
trans-2-Octenoic acid => Caprylic acid
Caprylic acid + Malonic acid => 3-Oxodecanoic acid
3-Oxodecanoic acid => (R)-3-Hydroxydecanoic acid
(R)-3-Hydroxydecanoic acid => trans-Dec-2-enoic acid
trans-Dec-2-enoic acid => Capric acid
Capric acid + Malonic acid => 3-Oxododecanoic acid
3-Oxododecanoic acid => (R)-3-Hydroxydodecanoic acid
(R)-3-Hydroxydodecanoic acid => trans-Dodec-2-enoic acid
trans-Dodec-2-enoic acid => Dodecanoic acid
Dodecanoic acid + Malonic acid => 3-Oxotetradecanoic acid
3-Oxotetradecanoic acid => (R)-3-Hydroxy-tetradecanoic acid
(R)-3-Hydroxy-tetradecanoic acid => trans-Tetra-dec-2-enoic acid
trans-Tetra-dec-2-enoic acid => Myristic acid
Myristic acid + Malonic acid => 3-Oxohexadecanoic acid
3-Oxohexadecanoic acid => (R)-3-Hydroxy-hexadecanoic acid
(R)-3-Hydroxy-hexadecanoic acid => Trans-Hexa-dec-2-enoic acid
Trans-Hexa-dec-2-enoic acid => Palmitic acid

## Pathways
Fatty Acid Biosynthesis (SMP0087257)

## Associated metabolites
NADP; NADPH; NAD; Malonyl-CoA; Acetyl-CoA; Pantetheine 4'-phosphate; Pantetheine